SU 5402
Salamandridae, Comparative Toxicogenomics Database, MeSH C105686

SU 5402 results in decreased activity of protein:
- FGF2, FGF4 (PMID 12076337)
